Organism: Triticum aestivum (Wheat)

Sub-pathway: trans-cinnamate from L-phenylalanine
Step 1 of 1: Phenylalanine ammonia-lyase, gene PAL, UniProt Q43210, EC 4.3.1.24
  L-phenylalanine = (E)-cinnamate + NH4(+) [RHEA:21384]
  Location: Cytoplasm
  Function: This is a key enzyme of plant metabolism catalyzing the first reaction in the biosynthesis from L-phenylalanine of a wide variety of natural products based on the phenylpropane skeleton.
  Evidence for the pathway: curator inference

Pathway: trans-cinnamate biosynthesis (phenylpropanoid metabolism) in Triticum aestivum (Wheat).
